Long non-coding RNAs in anti-cancer drug resistance
Long non-coding RNAs in anti-cancer drug resistance. Qin-nan Chen, et al. Oncotarget. 2017 Jan 3;8(1):1925-1936. PMC5352108, F1

A. LncRNA-ATB competitively sponge miR-200c, downregulating ZEB1 expression, thus inducing trastuzumab resistance in breast cancer. B. GAS5 suppress the expression of phosphatase and tensin homologs (PTEN) by sponging miR-21. Downregulation of GAS5 leads to trastuzumab resistance in breast cancer. C. CCAL promotes MDR1 expression through activating Wnt/β-catenin pathway by targeting AP-2α in colorectal cancer. D. H19 induces MDR1 expression via increasing the MDR1 promoter methylation level in hepatocellular carcinoma.

Automatic matches of the figure's words to Homo sapiens gene names (unchecked): PTEN, ZEB1, GAS5, H19, CTNNB1
